Metabolism of activated T cell and the effect of cancer-induced tumor microenvironment (TME) acidification on T cell response
The Glycolytic Pathway as a Target for Novel Onco-Immunology Therapies in Pancreatic Cancer. Claudia Curcio, et al. Molecules. 2021 Mar;26(6):1642. PMC7998946, F2

Metabolism of activated T cell and the effect of cancer-induced tumor microenvironment (TME) acidification on T cell response. High glycolytic cancer cells strongly consume glucose available in the TME and in return they produce massive quantities of lactate. TME acidification and lack of nutrients, together with the higher cancer-dependent reactive oxygen species (ROS) production, impair the activation of T effector cells. T cell activation requires higher level of glucose to support an increased glycolytic rate, and the derived metabolites are also needed for pentose phosphate pathway (PPP) and lipidic synthesis. Red arrows indicate the effects of altered cancer metabolism on T cell activity and black arrows indicate the involved pathway in T cell activation.

Text mining of the figure suggests these Homo sapiens genes: HK2, ALDOA, GAPDH, CD4, LDHA
